Guca1a (MGI:MGI:102770)
Organism: Mus musculus
Type: Gene Ontology causal activity model

Annotated activities:
- Guca1a has calcium sensitive guanylate cyclase activator activity [direct assay: PMID 11493703]
- Guca1a has guanylate cyclase regulator activity [genetic interaction: PMID 15336959]
- Guca1a acts causally upstream of or within obsolete regulation of guanylate cyclase activity [genetic interaction: PMID 15336959]
- Guca1a acts causally upstream of or within phototransduction [mutant phenotype: PMID 11493703]
- Guca1a acts causally upstream of or within visual perception [mutant phenotype: PMID 15173221]
Other statements:
- Guca1a (located in photoreceptor outer segment (part of retina)) [direct assay: PMID 22183407]